Curated chemical-gene interactions, Comparative Toxicogenomics Database
Organism: Bombyx mori

The compound results in decreased activity of protein:
- APEH (PMID 26778207)

The compound results in decreased expression of mRNA:
- GSTE4 (PMID 25850432)

Compound: phoxim (MeSH C003135)
